N-(1,3-dimethylbutyl)-N'-phenyl-p-phenylenediamine quinone (part 8 of 8)
Mus musculus, Comparative Toxicogenomics Database, MeSH C000729973

- [N-(1,3-dimethylbutyl)-N'-phenyl-1,4-phenylenediamine results in increased abundance of N-(1,3-dimethylbutyl)-N'-phenyl-p-phenylenediamine quinone] which results in decreased expression of TNS3 mRNA (PMID 38574660)
- [N-(1,3-dimethylbutyl)-N'-phenyl-1,4-phenylenediamine results in increased abundance of N-(1,3-dimethylbutyl)-N'-phenyl-p-phenylenediamine quinone] which results in increased expression of TOM1 mRNA (PMID 38574660)
- [N-(1,3-dimethylbutyl)-N'-phenyl-1,4-phenylenediamine results in increased abundance of N-(1,3-dimethylbutyl)-N'-phenyl-p-phenylenediamine quinone] which results in decreased expression of TOM1L1 mRNA (PMID 38574660)
- [N-(1,3-dimethylbutyl)-N'-phenyl-1,4-phenylenediamine results in increased abundance of N-(1,3-dimethylbutyl)-N'-phenyl-p-phenylenediamine quinone] which results in decreased expression of TOP2B mRNA (PMID 38574660)
- [N-(1,3-dimethylbutyl)-N'-phenyl-1,4-phenylenediamine results in increased abundance of N-(1,3-dimethylbutyl)-N'-phenyl-p-phenylenediamine quinone] which results in decreased expression of TPD52 mRNA (PMID 38574660)
- [N-(1,3-dimethylbutyl)-N'-phenyl-1,4-phenylenediamine results in increased abundance of N-(1,3-dimethylbutyl)-N'-phenyl-p-phenylenediamine quinone] which results in decreased expression of TPMT mRNA (PMID 38574660)
- [N-(1,3-dimethylbutyl)-N'-phenyl-1,4-phenylenediamine results in increased abundance of N-(1,3-dimethylbutyl)-N'-phenyl-p-phenylenediamine quinone] which results in decreased expression of TPP1 mRNA (PMID 38574660)
- [N-(1,3-dimethylbutyl)-N'-phenyl-1,4-phenylenediamine results in increased abundance of N-(1,3-dimethylbutyl)-N'-phenyl-p-phenylenediamine quinone] which results in increased expression of TPRN mRNA (PMID 38574660)
- [N-(1,3-dimethylbutyl)-N'-phenyl-1,4-phenylenediamine results in increased abundance of N-(1,3-dimethylbutyl)-N'-phenyl-p-phenylenediamine quinone] which results in decreased expression of TRAF6 mRNA (PMID 38574660)
- [N-(1,3-dimethylbutyl)-N'-phenyl-1,4-phenylenediamine results in increased abundance of N-(1,3-dimethylbutyl)-N'-phenyl-p-phenylenediamine quinone] which results in increased expression of TRAPPC12 mRNA (PMID 38574660)
- [N-(1,3-dimethylbutyl)-N'-phenyl-1,4-phenylenediamine results in increased abundance of N-(1,3-dimethylbutyl)-N'-phenyl-p-phenylenediamine quinone] which results in increased expression of TRAPPC6A mRNA (PMID 38574660)
- [N-(1,3-dimethylbutyl)-N'-phenyl-1,4-phenylenediamine results in increased abundance of N-(1,3-dimethylbutyl)-N'-phenyl-p-phenylenediamine quinone] which results in increased expression of TRIM45 mRNA (PMID 38574660)
- [N-(1,3-dimethylbutyl)-N'-phenyl-1,4-phenylenediamine results in increased abundance of N-(1,3-dimethylbutyl)-N'-phenyl-p-phenylenediamine quinone] which results in decreased expression of TRIM6 mRNA (PMID 38574660)
- [N-(1,3-dimethylbutyl)-N'-phenyl-1,4-phenylenediamine results in increased abundance of N-(1,3-dimethylbutyl)-N'-phenyl-p-phenylenediamine quinone] which results in decreased expression of TROVE2 mRNA (PMID 38574660)
- [N-(1,3-dimethylbutyl)-N'-phenyl-1,4-phenylenediamine results in increased abundance of N-(1,3-dimethylbutyl)-N'-phenyl-p-phenylenediamine quinone] which results in decreased expression of TRP53INP1 mRNA (PMID 38574660)
- [N-(1,3-dimethylbutyl)-N'-phenyl-1,4-phenylenediamine results in increased abundance of N-(1,3-dimethylbutyl)-N'-phenyl-p-phenylenediamine quinone] which results in decreased expression of TRPM7 mRNA (PMID 38574660)
- [N-(1,3-dimethylbutyl)-N'-phenyl-1,4-phenylenediamine results in increased abundance of N-(1,3-dimethylbutyl)-N'-phenyl-p-phenylenediamine quinone] which results in decreased expression of TRUB1 mRNA (PMID 38574660)
- [N-(1,3-dimethylbutyl)-N'-phenyl-1,4-phenylenediamine results in increased abundance of N-(1,3-dimethylbutyl)-N'-phenyl-p-phenylenediamine quinone] which results in increased expression of TSACC mRNA (PMID 38574660)
- [N-(1,3-dimethylbutyl)-N'-phenyl-1,4-phenylenediamine results in increased abundance of N-(1,3-dimethylbutyl)-N'-phenyl-p-phenylenediamine quinone] which results in increased expression of TSGA10IP mRNA (PMID 38574660)
- [N-(1,3-dimethylbutyl)-N'-phenyl-1,4-phenylenediamine results in increased abundance of N-(1,3-dimethylbutyl)-N'-phenyl-p-phenylenediamine quinone] which results in increased expression of TSKS mRNA (PMID 38574660)
- [N-(1,3-dimethylbutyl)-N'-phenyl-1,4-phenylenediamine results in increased abundance of N-(1,3-dimethylbutyl)-N'-phenyl-p-phenylenediamine quinone] which results in decreased expression of TSPAN5 mRNA (PMID 38574660)
- [N-(1,3-dimethylbutyl)-N'-phenyl-1,4-phenylenediamine results in increased abundance of N-(1,3-dimethylbutyl)-N'-phenyl-p-phenylenediamine quinone] which results in increased expression of TSSK3 mRNA (PMID 38574660)
- [N-(1,3-dimethylbutyl)-N'-phenyl-1,4-phenylenediamine results in increased abundance of N-(1,3-dimethylbutyl)-N'-phenyl-p-phenylenediamine quinone] which results in increased expression of TSSK6 mRNA (PMID 38574660)
- [N-(1,3-dimethylbutyl)-N'-phenyl-1,4-phenylenediamine results in increased abundance of N-(1,3-dimethylbutyl)-N'-phenyl-p-phenylenediamine quinone] which results in decreased expression of TTC13 mRNA (PMID 38574660)
- [N-(1,3-dimethylbutyl)-N'-phenyl-1,4-phenylenediamine results in increased abundance of N-(1,3-dimethylbutyl)-N'-phenyl-p-phenylenediamine quinone] which results in increased expression of TTC24 mRNA (PMID 38574660)
- [N-(1,3-dimethylbutyl)-N'-phenyl-1,4-phenylenediamine results in increased abundance of N-(1,3-dimethylbutyl)-N'-phenyl-p-phenylenediamine quinone] which results in decreased expression of TTC3 mRNA (PMID 38574660)
- [N-(1,3-dimethylbutyl)-N'-phenyl-1,4-phenylenediamine results in increased abundance of N-(1,3-dimethylbutyl)-N'-phenyl-p-phenylenediamine quinone] which results in decreased expression of TTN mRNA (PMID 38574660)
- [N-(1,3-dimethylbutyl)-N'-phenyl-1,4-phenylenediamine results in increased abundance of N-(1,3-dimethylbutyl)-N'-phenyl-p-phenylenediamine quinone] which results in decreased expression of TTYH1 mRNA (PMID 38574660)
- [N-(1,3-dimethylbutyl)-N'-phenyl-1,4-phenylenediamine results in increased abundance of N-(1,3-dimethylbutyl)-N'-phenyl-p-phenylenediamine quinone] which results in increased expression of TUBA4A mRNA (PMID 38574660)
- [N-(1,3-dimethylbutyl)-N'-phenyl-1,4-phenylenediamine results in increased abundance of N-(1,3-dimethylbutyl)-N'-phenyl-p-phenylenediamine quinone] which results in decreased expression of TUBGCP5 mRNA (PMID 38574660)
- [N-(1,3-dimethylbutyl)-N'-phenyl-1,4-phenylenediamine results in increased abundance of N-(1,3-dimethylbutyl)-N'-phenyl-p-phenylenediamine quinone] which results in decreased expression of TXNDC11 mRNA (PMID 38574660)
- [N-(1,3-dimethylbutyl)-N'-phenyl-1,4-phenylenediamine results in increased abundance of N-(1,3-dimethylbutyl)-N'-phenyl-p-phenylenediamine quinone] which results in decreased expression of TXNIP mRNA (PMID 38574660)
- [N-(1,3-dimethylbutyl)-N'-phenyl-1,4-phenylenediamine results in increased abundance of N-(1,3-dimethylbutyl)-N'-phenyl-p-phenylenediamine quinone] which results in decreased expression of UBA6 mRNA (PMID 38574660)
- [N-(1,3-dimethylbutyl)-N'-phenyl-1,4-phenylenediamine results in increased abundance of N-(1,3-dimethylbutyl)-N'-phenyl-p-phenylenediamine quinone] which results in increased expression of UBB mRNA (PMID 38574660)
- [N-(1,3-dimethylbutyl)-N'-phenyl-1,4-phenylenediamine results in increased abundance of N-(1,3-dimethylbutyl)-N'-phenyl-p-phenylenediamine quinone] which results in increased expression of UBC mRNA (PMID 38574660)
- [N-(1,3-dimethylbutyl)-N'-phenyl-1,4-phenylenediamine results in increased abundance of N-(1,3-dimethylbutyl)-N'-phenyl-p-phenylenediamine quinone] which results in decreased expression of UBE2E1 mRNA (PMID 38574660)
- [N-(1,3-dimethylbutyl)-N'-phenyl-1,4-phenylenediamine results in increased abundance of N-(1,3-dimethylbutyl)-N'-phenyl-p-phenylenediamine quinone] which results in decreased expression of UBR3 mRNA (PMID 38574660)
- [N-(1,3-dimethylbutyl)-N'-phenyl-1,4-phenylenediamine results in increased abundance of N-(1,3-dimethylbutyl)-N'-phenyl-p-phenylenediamine quinone] which results in decreased expression of UBXN2B mRNA (PMID 38574660)
- [N-(1,3-dimethylbutyl)-N'-phenyl-1,4-phenylenediamine results in increased abundance of N-(1,3-dimethylbutyl)-N'-phenyl-p-phenylenediamine quinone] which results in increased expression of UBXN6 mRNA (PMID 38574660)
- [N-(1,3-dimethylbutyl)-N'-phenyl-1,4-phenylenediamine results in increased abundance of N-(1,3-dimethylbutyl)-N'-phenyl-p-phenylenediamine quinone] which results in decreased expression of UEVLD mRNA (PMID 38574660)
- [N-(1,3-dimethylbutyl)-N'-phenyl-1,4-phenylenediamine results in increased abundance of N-(1,3-dimethylbutyl)-N'-phenyl-p-phenylenediamine quinone] which results in decreased expression of UGGT1 mRNA (PMID 38574660)
- [N-(1,3-dimethylbutyl)-N'-phenyl-1,4-phenylenediamine results in increased abundance of N-(1,3-dimethylbutyl)-N'-phenyl-p-phenylenediamine quinone] which results in increased expression of UQCC2 mRNA (PMID 38574660)
- [N-(1,3-dimethylbutyl)-N'-phenyl-1,4-phenylenediamine results in increased abundance of N-(1,3-dimethylbutyl)-N'-phenyl-p-phenylenediamine quinone] which results in decreased expression of USO1 mRNA (PMID 38574660)
- [N-(1,3-dimethylbutyl)-N'-phenyl-1,4-phenylenediamine results in increased abundance of N-(1,3-dimethylbutyl)-N'-phenyl-p-phenylenediamine quinone] which results in decreased expression of USP26 mRNA (PMID 38574660)
- [N-(1,3-dimethylbutyl)-N'-phenyl-1,4-phenylenediamine results in increased abundance of N-(1,3-dimethylbutyl)-N'-phenyl-p-phenylenediamine quinone] which results in decreased expression of USP31 mRNA (PMID 38574660)
- [N-(1,3-dimethylbutyl)-N'-phenyl-1,4-phenylenediamine results in increased abundance of N-(1,3-dimethylbutyl)-N'-phenyl-p-phenylenediamine quinone] which results in decreased expression of USP40 mRNA (PMID 38574660)
- [N-(1,3-dimethylbutyl)-N'-phenyl-1,4-phenylenediamine results in increased abundance of N-(1,3-dimethylbutyl)-N'-phenyl-p-phenylenediamine quinone] which results in decreased expression of USP9X mRNA (PMID 38574660)
- [N-(1,3-dimethylbutyl)-N'-phenyl-1,4-phenylenediamine results in increased abundance of N-(1,3-dimethylbutyl)-N'-phenyl-p-phenylenediamine quinone] which results in decreased expression of UXS1 mRNA (PMID 38574660)
- [N-(1,3-dimethylbutyl)-N'-phenyl-1,4-phenylenediamine results in increased abundance of N-(1,3-dimethylbutyl)-N'-phenyl-p-phenylenediamine quinone] which results in decreased expression of VAMP3 mRNA (PMID 38574660)
- [N-(1,3-dimethylbutyl)-N'-phenyl-1,4-phenylenediamine results in increased abundance of N-(1,3-dimethylbutyl)-N'-phenyl-p-phenylenediamine quinone] which results in increased expression of VASP mRNA (PMID 38574660)
- [N-(1,3-dimethylbutyl)-N'-phenyl-1,4-phenylenediamine results in increased abundance of N-(1,3-dimethylbutyl)-N'-phenyl-p-phenylenediamine quinone] which results in decreased expression of VAV3 mRNA (PMID 38574660)
- [N-(1,3-dimethylbutyl)-N'-phenyl-1,4-phenylenediamine results in increased abundance of N-(1,3-dimethylbutyl)-N'-phenyl-p-phenylenediamine quinone] which results in decreased expression of VBP1 mRNA (PMID 38574660)
- [N-(1,3-dimethylbutyl)-N'-phenyl-1,4-phenylenediamine results in increased abundance of N-(1,3-dimethylbutyl)-N'-phenyl-p-phenylenediamine quinone] which results in decreased expression of VCAM1 mRNA (PMID 38574660)
- [N-(1,3-dimethylbutyl)-N'-phenyl-1,4-phenylenediamine results in increased abundance of N-(1,3-dimethylbutyl)-N'-phenyl-p-phenylenediamine quinone] which results in decreased expression of VCF2 mRNA (PMID 38574660)
- [N-(1,3-dimethylbutyl)-N'-phenyl-1,4-phenylenediamine results in increased abundance of N-(1,3-dimethylbutyl)-N'-phenyl-p-phenylenediamine quinone] which results in decreased expression of VGLL1 mRNA (PMID 38574660)
- [N-(1,3-dimethylbutyl)-N'-phenyl-1,4-phenylenediamine results in increased abundance of N-(1,3-dimethylbutyl)-N'-phenyl-p-phenylenediamine quinone] which results in decreased expression of VPS13C mRNA (PMID 38574660)
- [N-(1,3-dimethylbutyl)-N'-phenyl-1,4-phenylenediamine results in increased abundance of N-(1,3-dimethylbutyl)-N'-phenyl-p-phenylenediamine quinone] which results in decreased expression of VPS26B mRNA (PMID 38574660)
- [N-(1,3-dimethylbutyl)-N'-phenyl-1,4-phenylenediamine results in increased abundance of N-(1,3-dimethylbutyl)-N'-phenyl-p-phenylenediamine quinone] which results in decreased expression of VPS50 mRNA (PMID 38574660)
- [N-(1,3-dimethylbutyl)-N'-phenyl-1,4-phenylenediamine results in increased abundance of N-(1,3-dimethylbutyl)-N'-phenyl-p-phenylenediamine quinone] which results in decreased expression of VPS54 mRNA (PMID 38574660)
- [N-(1,3-dimethylbutyl)-N'-phenyl-1,4-phenylenediamine results in increased abundance of N-(1,3-dimethylbutyl)-N'-phenyl-p-phenylenediamine quinone] which results in decreased expression of WASHC5 mRNA (PMID 38574660)
- [N-(1,3-dimethylbutyl)-N'-phenyl-1,4-phenylenediamine results in increased abundance of N-(1,3-dimethylbutyl)-N'-phenyl-p-phenylenediamine quinone] which results in increased expression of WDR13 mRNA (PMID 38574660)
- [N-(1,3-dimethylbutyl)-N'-phenyl-1,4-phenylenediamine results in increased abundance of N-(1,3-dimethylbutyl)-N'-phenyl-p-phenylenediamine quinone] which results in decreased expression of WDR3 mRNA (PMID 38574660)
- [N-(1,3-dimethylbutyl)-N'-phenyl-1,4-phenylenediamine results in increased abundance of N-(1,3-dimethylbutyl)-N'-phenyl-p-phenylenediamine quinone] which results in increased expression of WDR31 mRNA (PMID 38574660)
- [N-(1,3-dimethylbutyl)-N'-phenyl-1,4-phenylenediamine results in increased abundance of N-(1,3-dimethylbutyl)-N'-phenyl-p-phenylenediamine quinone] which results in decreased expression of WDR76 mRNA (PMID 38574660)
- [N-(1,3-dimethylbutyl)-N'-phenyl-1,4-phenylenediamine results in increased abundance of N-(1,3-dimethylbutyl)-N'-phenyl-p-phenylenediamine quinone] which results in increased expression of WHAMM mRNA (PMID 38574660)
- [N-(1,3-dimethylbutyl)-N'-phenyl-1,4-phenylenediamine results in increased abundance of N-(1,3-dimethylbutyl)-N'-phenyl-p-phenylenediamine quinone] which results in decreased expression of WIPF3 mRNA (PMID 38574660)
- [N-(1,3-dimethylbutyl)-N'-phenyl-1,4-phenylenediamine results in increased abundance of N-(1,3-dimethylbutyl)-N'-phenyl-p-phenylenediamine quinone] which results in decreased expression of WNK3 mRNA (PMID 38574660)
- [N-(1,3-dimethylbutyl)-N'-phenyl-1,4-phenylenediamine results in increased abundance of N-(1,3-dimethylbutyl)-N'-phenyl-p-phenylenediamine quinone] which results in decreased expression of WT1OS mRNA (PMID 38574660)
- [N-(1,3-dimethylbutyl)-N'-phenyl-1,4-phenylenediamine results in increased abundance of N-(1,3-dimethylbutyl)-N'-phenyl-p-phenylenediamine quinone] which results in decreased expression of WTAP mRNA (PMID 38574660)
- [N-(1,3-dimethylbutyl)-N'-phenyl-1,4-phenylenediamine results in increased abundance of N-(1,3-dimethylbutyl)-N'-phenyl-p-phenylenediamine quinone] which results in increased expression of XKR8 mRNA (PMID 38574660)
- [N-(1,3-dimethylbutyl)-N'-phenyl-1,4-phenylenediamine results in increased abundance of N-(1,3-dimethylbutyl)-N'-phenyl-p-phenylenediamine quinone] which results in decreased expression of XPO1 mRNA (PMID 38574660)
- [N-(1,3-dimethylbutyl)-N'-phenyl-1,4-phenylenediamine results in increased abundance of N-(1,3-dimethylbutyl)-N'-phenyl-p-phenylenediamine quinone] which results in decreased expression of YES1 mRNA (PMID 38574660)
- [N-(1,3-dimethylbutyl)-N'-phenyl-1,4-phenylenediamine results in increased abundance of N-(1,3-dimethylbutyl)-N'-phenyl-p-phenylenediamine quinone] which results in decreased expression of YTHDC2 mRNA (PMID 38574660)
- [N-(1,3-dimethylbutyl)-N'-phenyl-1,4-phenylenediamine results in increased abundance of N-(1,3-dimethylbutyl)-N'-phenyl-p-phenylenediamine quinone] which results in decreased expression of YWHAB mRNA (PMID 38574660)
- [N-(1,3-dimethylbutyl)-N'-phenyl-1,4-phenylenediamine results in increased abundance of N-(1,3-dimethylbutyl)-N'-phenyl-p-phenylenediamine quinone] which results in increased expression of ZAN mRNA (PMID 38574660)
- [N-(1,3-dimethylbutyl)-N'-phenyl-1,4-phenylenediamine results in increased abundance of N-(1,3-dimethylbutyl)-N'-phenyl-p-phenylenediamine quinone] which results in decreased expression of ZBTB20 mRNA (PMID 38574660)
- [N-(1,3-dimethylbutyl)-N'-phenyl-1,4-phenylenediamine results in increased abundance of N-(1,3-dimethylbutyl)-N'-phenyl-p-phenylenediamine quinone] which results in decreased expression of ZBTB41 mRNA (PMID 38574660)
- [N-(1,3-dimethylbutyl)-N'-phenyl-1,4-phenylenediamine results in increased abundance of N-(1,3-dimethylbutyl)-N'-phenyl-p-phenylenediamine quinone] which results in increased expression of ZBTB42 mRNA (PMID 38574660)
- [N-(1,3-dimethylbutyl)-N'-phenyl-1,4-phenylenediamine results in increased abundance of N-(1,3-dimethylbutyl)-N'-phenyl-p-phenylenediamine quinone] which results in decreased expression of ZC3H12C mRNA (PMID 38574660)
- [N-(1,3-dimethylbutyl)-N'-phenyl-1,4-phenylenediamine results in increased abundance of N-(1,3-dimethylbutyl)-N'-phenyl-p-phenylenediamine quinone] which results in increased expression of ZCCHC13 mRNA (PMID 38574660)
- [N-(1,3-dimethylbutyl)-N'-phenyl-1,4-phenylenediamine results in increased abundance of N-(1,3-dimethylbutyl)-N'-phenyl-p-phenylenediamine quinone] which results in decreased expression of ZCWPW1 mRNA (PMID 38574660)
- [N-(1,3-dimethylbutyl)-N'-phenyl-1,4-phenylenediamine results in increased abundance of N-(1,3-dimethylbutyl)-N'-phenyl-p-phenylenediamine quinone] which results in increased expression of ZDHHC12 mRNA (PMID 38574660)
- [N-(1,3-dimethylbutyl)-N'-phenyl-1,4-phenylenediamine results in increased abundance of N-(1,3-dimethylbutyl)-N'-phenyl-p-phenylenediamine quinone] which results in decreased expression of ZEB2 mRNA (PMID 38574660)
- [N-(1,3-dimethylbutyl)-N'-phenyl-1,4-phenylenediamine results in increased abundance of N-(1,3-dimethylbutyl)-N'-phenyl-p-phenylenediamine quinone] which results in decreased expression of ZFAND5 mRNA (PMID 38574660)
- [N-(1,3-dimethylbutyl)-N'-phenyl-1,4-phenylenediamine results in increased abundance of N-(1,3-dimethylbutyl)-N'-phenyl-p-phenylenediamine quinone] which results in decreased expression of ZFC3H1 mRNA (PMID 38574660)
- [N-(1,3-dimethylbutyl)-N'-phenyl-1,4-phenylenediamine results in increased abundance of N-(1,3-dimethylbutyl)-N'-phenyl-p-phenylenediamine quinone] which results in decreased expression of ZFP146 mRNA (PMID 38574660)
- [N-(1,3-dimethylbutyl)-N'-phenyl-1,4-phenylenediamine results in increased abundance of N-(1,3-dimethylbutyl)-N'-phenyl-p-phenylenediamine quinone] which results in decreased expression of ZFP275 mRNA (PMID 38574660)
- [N-(1,3-dimethylbutyl)-N'-phenyl-1,4-phenylenediamine results in increased abundance of N-(1,3-dimethylbutyl)-N'-phenyl-p-phenylenediamine quinone] which results in decreased expression of ZFP280B mRNA (PMID 38574660)
- [N-(1,3-dimethylbutyl)-N'-phenyl-1,4-phenylenediamine results in increased abundance of N-(1,3-dimethylbutyl)-N'-phenyl-p-phenylenediamine quinone] which results in decreased expression of ZFP292 mRNA (PMID 38574660)
- [N-(1,3-dimethylbutyl)-N'-phenyl-1,4-phenylenediamine results in increased abundance of N-(1,3-dimethylbutyl)-N'-phenyl-p-phenylenediamine quinone] which results in decreased expression of ZFP410 mRNA (PMID 38574660)
- [N-(1,3-dimethylbutyl)-N'-phenyl-1,4-phenylenediamine results in increased abundance of N-(1,3-dimethylbutyl)-N'-phenyl-p-phenylenediamine quinone] which results in decreased expression of ZFP518A mRNA (PMID 38574660)
- [N-(1,3-dimethylbutyl)-N'-phenyl-1,4-phenylenediamine results in increased abundance of N-(1,3-dimethylbutyl)-N'-phenyl-p-phenylenediamine quinone] which results in increased expression of ZFP526 mRNA (PMID 38574660)
- [N-(1,3-dimethylbutyl)-N'-phenyl-1,4-phenylenediamine results in increased abundance of N-(1,3-dimethylbutyl)-N'-phenyl-p-phenylenediamine quinone] which results in decreased expression of ZFP750 mRNA (PMID 38574660)
- [N-(1,3-dimethylbutyl)-N'-phenyl-1,4-phenylenediamine results in increased abundance of N-(1,3-dimethylbutyl)-N'-phenyl-p-phenylenediamine quinone] which results in decreased expression of ZFP773 mRNA (PMID 38574660)
- [N-(1,3-dimethylbutyl)-N'-phenyl-1,4-phenylenediamine results in increased abundance of N-(1,3-dimethylbutyl)-N'-phenyl-p-phenylenediamine quinone] which results in decreased expression of ZFP820 mRNA (PMID 38574660)
- [N-(1,3-dimethylbutyl)-N'-phenyl-1,4-phenylenediamine results in increased abundance of N-(1,3-dimethylbutyl)-N'-phenyl-p-phenylenediamine quinone] which results in increased expression of ZFP956 mRNA (PMID 38574660)
- [N-(1,3-dimethylbutyl)-N'-phenyl-1,4-phenylenediamine results in increased abundance of N-(1,3-dimethylbutyl)-N'-phenyl-p-phenylenediamine quinone] which results in decreased expression of ZFP980 mRNA (PMID 38574660)
- [N-(1,3-dimethylbutyl)-N'-phenyl-1,4-phenylenediamine results in increased abundance of N-(1,3-dimethylbutyl)-N'-phenyl-p-phenylenediamine quinone] which results in decreased expression of ZFP984 mRNA (PMID 38574660)
- [N-(1,3-dimethylbutyl)-N'-phenyl-1,4-phenylenediamine results in increased abundance of N-(1,3-dimethylbutyl)-N'-phenyl-p-phenylenediamine quinone] which results in increased expression of ZFPL1 mRNA (PMID 38574660)
- [N-(1,3-dimethylbutyl)-N'-phenyl-1,4-phenylenediamine results in increased abundance of N-(1,3-dimethylbutyl)-N'-phenyl-p-phenylenediamine quinone] which results in increased expression of ZFYVE1 mRNA (PMID 38574660)
- [N-(1,3-dimethylbutyl)-N'-phenyl-1,4-phenylenediamine results in increased abundance of N-(1,3-dimethylbutyl)-N'-phenyl-p-phenylenediamine quinone] which results in decreased expression of ZFYVE9 mRNA (PMID 38574660)
- [N-(1,3-dimethylbutyl)-N'-phenyl-1,4-phenylenediamine results in increased abundance of N-(1,3-dimethylbutyl)-N'-phenyl-p-phenylenediamine quinone] which results in decreased expression of ZKSCAN3 mRNA (PMID 38574660)
- [N-(1,3-dimethylbutyl)-N'-phenyl-1,4-phenylenediamine results in increased abundance of N-(1,3-dimethylbutyl)-N'-phenyl-p-phenylenediamine quinone] which results in decreased expression of ZKSCAN8 mRNA (PMID 38574660)
- [N-(1,3-dimethylbutyl)-N'-phenyl-1,4-phenylenediamine results in increased abundance of N-(1,3-dimethylbutyl)-N'-phenyl-p-phenylenediamine quinone] which results in decreased expression of ZMAT1 mRNA (PMID 38574660)
- [N-(1,3-dimethylbutyl)-N'-phenyl-1,4-phenylenediamine results in increased abundance of N-(1,3-dimethylbutyl)-N'-phenyl-p-phenylenediamine quinone] which results in decreased expression of ZMPSTE24 mRNA (PMID 38574660)
- [N-(1,3-dimethylbutyl)-N'-phenyl-1,4-phenylenediamine results in increased abundance of N-(1,3-dimethylbutyl)-N'-phenyl-p-phenylenediamine quinone] which results in increased expression of ZMYND10 mRNA (PMID 38574660)
- [N-(1,3-dimethylbutyl)-N'-phenyl-1,4-phenylenediamine results in increased abundance of N-(1,3-dimethylbutyl)-N'-phenyl-p-phenylenediamine quinone] which results in increased expression of ZNHIT1 mRNA (PMID 38574660)
- [N-(1,3-dimethylbutyl)-N'-phenyl-1,4-phenylenediamine results in increased abundance of N-(1,3-dimethylbutyl)-N'-phenyl-p-phenylenediamine quinone] which results in increased expression of ZNHIT2 mRNA (PMID 38574660)
- [N-(1,3-dimethylbutyl)-N'-phenyl-1,4-phenylenediamine results in increased abundance of N-(1,3-dimethylbutyl)-N'-phenyl-p-phenylenediamine quinone] which results in increased expression of ZNRF4 mRNA (PMID 38574660)
- [N-(1,3-dimethylbutyl)-N'-phenyl-1,4-phenylenediamine results in increased abundance of N-(1,3-dimethylbutyl)-N'-phenyl-p-phenylenediamine quinone] which results in decreased expression of ZXDB mRNA (PMID 38574660)
- [N-(1,3-dimethylbutyl)-N'-phenyl-1,4-phenylenediamine results in increased abundance of N-(1,3-dimethylbutyl)-N'-phenyl-p-phenylenediamine quinone] which results in decreased expression of ZXDC mRNA (PMID 38574660)

Effects on cell and tissue processes:
- [N-(1,3-dimethylbutyl)-N'-phenyl-p-phenylenediamine quinone co-treated with [SNCA protein binds to SNCA protein]] affects glycolytic process, in Dopaminergic Neurons (PMID 38147746)
- N-(1,3-dimethylbutyl)-N'-phenyl-p-phenylenediamine quinone results in decreased intestinal epithelial structure maintenance, in Jejunum, Ileum (PMID 38325485)
- N-(1,3-dimethylbutyl)-N'-phenyl-p-phenylenediamine quinone results in increased leukocyte migration involved in inflammatory response, in Jejunum, Ileum (PMID 38325485)
- N-(1,3-dimethylbutyl)-N'-phenyl-p-phenylenediamine quinone results in increased lipid droplet formation, in Liver (PMID 36716866)
- [N-(1,3-dimethylbutyl)-N'-phenyl-1,4-phenylenediamine results in increased abundance of N-(1,3-dimethylbutyl)-N'-phenyl-p-phenylenediamine quinone] which results in increased negative regulation of embryonic development, in Embryo, Mammalian (PMID 38574660)
- [N-(1,3-dimethylbutyl)-N'-phenyl-1,4-phenylenediamine results in increased abundance of N-(1,3-dimethylbutyl)-N'-phenyl-p-phenylenediamine quinone] which results in increased negative regulation of testosterone secretion, in Serum (PMID 38574660)
- [N-(1,3-dimethylbutyl)-N'-phenyl-1,4-phenylenediamine results in increased abundance of N-(1,3-dimethylbutyl)-N'-phenyl-p-phenylenediamine quinone] which results in increased positive regulation of apoptotic process, in Testis, Spermatozoa (PMID 38574660)
- Sphingosine inhibits the reaction [[N-(1,3-dimethylbutyl)-N'-phenyl-1,4-phenylenediamine results in increased abundance of N-(1,3-dimethylbutyl)-N'-phenyl-p-phenylenediamine quinone] which results in increased positive regulation of apoptotic process], in Testis, Seminiferous Tubules, Spermatogonia (PMID 38574660)
- N-(1,3-dimethylbutyl)-N'-phenyl-p-phenylenediamine quinone results in increased positive regulation of inflammatory response, in Jejunum, Ileum (PMID 38325485)
- N-(1,3-dimethylbutyl)-N'-phenyl-p-phenylenediamine quinone promotes the reaction [[SNCA protein binds to SNCA protein] which affects positive regulation of reactive oxygen species biosynthetic process], in Dopaminergic Neurons (PMID 38147746)
- [N-(1,3-dimethylbutyl)-N'-phenyl-p-phenylenediamine quinone affects pyruvate metabolic process] which results in increased abundance of Pyruvic Acid, in Liver (PMID 36716866)
- [[N-(1,3-dimethylbutyl)-N'-phenyl-1,4-phenylenediamine results in increased abundance of N-(1,3-dimethylbutyl)-N'-phenyl-p-phenylenediamine quinone] which results in decreased sphingolipid metabolic process] which affects regulation of male gonad development, in Testis (PMID 38574660)
- N-(1,3-dimethylbutyl)-N'-phenyl-p-phenylenediamine quinone affects regulation of mitochondrial membrane potential, in Dopaminergic Neurons (PMID 38147746)
- N-(1,3-dimethylbutyl)-N'-phenyl-p-phenylenediamine quinone promotes the reaction [[SNCA protein binds to SNCA protein] which affects regulation of mitochondrial membrane potential], in Dopaminergic Neurons (PMID 38147746)
- [N-(1,3-dimethylbutyl)-N'-phenyl-1,4-phenylenediamine results in increased abundance of N-(1,3-dimethylbutyl)-N'-phenyl-p-phenylenediamine quinone] which results in decreased spermatogenesis, in Testis, Seminiferous Tubules (PMID 38574660)
- Sphingosine inhibits the reaction [[N-(1,3-dimethylbutyl)-N'-phenyl-1,4-phenylenediamine results in increased abundance of N-(1,3-dimethylbutyl)-N'-phenyl-p-phenylenediamine quinone] which results in decreased spermatogenesis], in Testis, Seminiferous Tubules (PMID 38574660)
- [N-(1,3-dimethylbutyl)-N'-phenyl-1,4-phenylenediamine results in increased abundance of N-(1,3-dimethylbutyl)-N'-phenyl-p-phenylenediamine quinone] which results in decreased sperm motility, in Testis (PMID 38574660)
- [N-(1,3-dimethylbutyl)-N'-phenyl-1,4-phenylenediamine results in increased abundance of N-(1,3-dimethylbutyl)-N'-phenyl-p-phenylenediamine quinone] which results in decreased sphingolipid metabolic process, in Testis (PMID 38574660)
- [N-(1,3-dimethylbutyl)-N'-phenyl-p-phenylenediamine quinone co-treated with [SNCA protein binds to SNCA protein]] affects tricarboxylic acid cycle, in Dopaminergic Neurons (PMID 38147746)
- [N-(1,3-dimethylbutyl)-N'-phenyl-p-phenylenediamine quinone affects triglyceride metabolic process] which results in increased abundance of Triglycerides, in Liver (PMID 36716866)
